Source: MetaCyc pathway diagram

Processes:
1. H+ + a [glycine-cleavage complex H protein] N6-lipoyl-L-lysine + gly => a [glycine-cleavage complex H protein] N6-aminomethyldihydrolipoyl-L-lysine + CO2
   catalysed by: GcvP; glycine dehydrogenase (decarboxylating); glycine decarboxylase (needs or is activated by (R)-lipoate [mitochondrion], PLP [mitochondrion]) (inhibited by methylamine [mitochondrion])
2. a [glycine-cleavage complex H protein] N6-aminomethyldihydrolipoyl-L-lysine + a tetrahydrofolate => a 5,10-methylenetetrahydrofolate + ammonium + a [glycine-cleavage complex H protein] N6-dihydrolipoyl-L-lysine
   catalysed by: aminomethyltransferase [cytoplasm]; GcvT; aminomethyltransferase [mitochondrion]
3. a [glycine-cleavage complex H protein] N6-dihydrolipoyl-L-lysine + NAD+ => a [glycine-cleavage complex H protein] N6-lipoyl-L-lysine + NADH + H+
   catalysed by: dihydrolipoyl dehydrogenase; Synpcc7942_1198; Lpd; PdhD; lipoamide dehydrogenase [mitochondrion]

The pathway described above is: glycine biosynthesis II

Identifier: GLYCINE-SYN2-PWY
